The Oncogenic Action of D-2-Hydroxyglutarate in Hydroxyglutaric aciduria (SMP0002359, PW002452)

Organism: Homo sapiens
Category: Metabolite Pathway / Disease

Summary
Hydroxyglutaric aciduria is a rare genetic disorder. Both isoforms are believed to have autosomal recessive inheritance. The compound 2-hydroxyglutarate is the product of gain-of-function mutations producing mutIDH1 and mutIDH2 in the cytosolic and mitochondrial isoforms of isocitrate dehydrogenase (IDH). This compound is derived from the TCA cycle. The compound 2-hydroxyglutarate shares structural similarity with 2-oxogluratate (2OG) to inhibit a range of 2OG-dependent dioxygenases, including histone lysine demethylases (KDMs) and the ten-eleven translocation (TET) family of 5-methylcytosine (5mC) hydroxylases. This results in modulations of HIF-mediated hypoxia responses and alterations in gene expression through global epigenetic remodelling that may contribute to malignant transformation. 2-Hydroxyglutarate dehydrogenase (D2HGDH) converts D-2-hydroxyglutarate (D-2HG) to α-ketoglutaric acid. The enzyme D-3-phosphoglycerate dehydrogenase (PHGDH) catalyzes the NADH-dependent reduction of α-ketoglutarate (AKG) to D-2HG. D-2-Hydroxyglutarate is an oncometabolite produced from IDH mutations. A mutation in IDH causes high concentrations of D-2-Hydroxyglutaric acid. D-2-hydroxyglutarate is a competitive inhibitor of 2OG-dependent dioxygenases resulting in genetic changes and malignancies.

Reactions and transport
1. Transport: Pyruvic acid [Cytosol] => Pyruvic acid [Mitochondrial Matrix]; transporter: Mitochondrial pyruvate carrier 1 (MPC1)
2. Pyruvic acid + Adenosine triphosphate + Hydrogen carbonate => Oxalacetic acid + Phosphate + Adenosine diphosphate; catalysed by Pyruvate carboxylase, mitochondrial (PC); EC 6.4.1.1; in Mitochondrial Matrix
3. Pyruvic acid + Coenzyme A + NAD => Acetyl-CoA + Carbon dioxide + NADH; catalysed by Pyruvate dehydrogenase complex (DLAT, PDHB, DLD, PDHA1); EC 1.2.4.1; in Mitochondrial Matrix
4. Acetyl-CoA + Water + Oxalacetic acid => Coenzyme A + Citric acid; catalysed by Citrate synthase, mitochondrial (CS); EC 2.3.3.1; in Mitochondrial Matrix
5. Citric acid <=> Water + cis-Aconitic acid; catalysed by Aconitate hydratase, mitochondrial (ACO2); EC 4.2.1.3; in Mitochondrion
6. Water + cis-Aconitic acid <=> Isocitric acid; catalysed by Aconitate hydratase, mitochondrial (ACO2); EC 4.2.1.3; in Mitochondrion
7. NADP + Isocitric acid => Oxoglutaric acid + NADPH; catalysed by Isocitrate dehydrogenase [NADP], mitochondrial (IDH2); EC 1.1.1.42
8. Oxoglutaric acid + NADPH => NADP + L-2-Hydroxyglutaric acid; catalysed by NADP+-specific isocitrate dehydrogenase (IDH1)
9. Oxoglutaric acid + NADPH => NADP + L-2-Hydroxyglutaric acid; catalysed by mutant Isocitrate dehydrogenase 2 [NADP], mitochondrial (IDH2)
10. Ammonium + Oxoglutaric acid + Hydrogen Ion + NADPH => L-Glutamic acid + Water + NADP; catalysed by Glutamate dehydrogenase 1, mitochondrial (GLUD1)
11. Oxoglutaric acid + NADP => NADPH + 2-Hydroxyglutarate; catalysed by L-2-hydroxyglutarate dehydrogenase, mitochondrial (L2HGDH)
12. NADH + Oxoglutaric acid => D-2-Hydroxyglutaric acid + NAD; catalysed by D-2-hydroxyglutarate dehydrogenase, mitochondrial (D2HGDH); EC 1.1.99.-
13. Coenzyme A + Oxoglutaric acid + NAD => Succinyl-CoA + Carbon dioxide + NADH + Hydrogen Ion; catalysed by Oxoglutarate dehydrogenase complex (DHTKD1, DLST, DLD); EC 1.2.4.2; in Mitochondrial Matrix
14. Succinyl-CoA + Phosphate + Guanosine diphosphate <=> Succinic acid + Coenzyme A + Guanosine triphosphate; catalysed by Succinyl-CoA ligase (SUCLG2, SUCLG1); in Mitochondrial Matrix
15. Coenzyme Q10 + Succinic acid + FAD <=> Fumaric acid + FADH + QH2; catalysed by Succinate dehydrogenase (SDHC, SDHB, SDHD, SDHA); EC 1.3.5.1; in Mitochondrial Inner Membrane
16. NADP + Isocitric acid <=> Oxoglutaric acid + NADPH; catalysed by Isocitrate dehydrogenase [NADP] cytoplasmic (IDH1)
17. Isocitric acid + NAD => Carbon dioxide + Oxoglutaric acid + NADH + Hydrogen Ion; catalysed by Isocitrate dehydrogenase (IDH3G, IDH3B, IDH3A); EC 1.1.1.41; in Mitochondrial Matrix
18. Citric acid => Isocitric acid; catalysed by Cytoplasmic aconitate hydratase (ACO1); EC 4.2.1.3
19. L-Malic acid + NAD <=> Oxalacetic acid + NADH + Hydrogen Ion; in Mitochondrial Matrix
20. Water + L-Glutamine => L-Glutamic acid + Ammonia; catalysed by Glutaminase liver isoform, mitochondrial (GLS2); EC 3.5.1.2
21. L-Malic acid <=> Fumaric acid + Water; catalysed by Fumarate hydratase, mitochondrial (FH); EC 4.2.1.2; in Mitochondrial Matrix

Linked pathways
Glycolysis (SMP0000040) via Pyruvic acid; Mitochondrial Electron Transport Chain (SMP0000355) via FADH

Proteins
Mitochondrial pyruvate carrier 1 (MPC1, Q9Y5U8); Succinate dehydrogenase [ubiquinone] flavoprotein subunit, mitochondrial (SDHA, P31040); Isocitrate dehydrogenase [NADP], mitochondrial (IDH2, P48735); mutant Isocitrate dehydrogenase 2 [NADP], mitochondrial (IDH2, H0YLL5); NADP+-specific isocitrate dehydrogenase (IDH1, Q9H302); Succinate dehydrogenase [ubiquinone] cytochrome b small subunit, mitochondrial (SDHD, O14521); Succinate dehydrogenase cytochrome b560 subunit, mitochondrial (SDHC, Q99643); D-2-hydroxyglutarate dehydrogenase, mitochondrial (D2HGDH, Q8N465); Pyruvate dehydrogenase E1 component subunit beta, mitochondrial (PDHB, P11177); Pyruvate carboxylase, mitochondrial (PC, P11498); L-2-hydroxyglutarate dehydrogenase, mitochondrial (L2HGDH, Q9H9P8); Aconitate hydratase, mitochondrial (ACO2, Q99798); Cytoplasmic aconitate hydratase (ACO1, P21399); Glutaminase liver isoform, mitochondrial (GLS2, Q9UI32); Dihydrolipoyllysine-residue succinyltransferase component of 2-oxoglutarate dehydrogenase complex, mitochondrial (DLST, P36957); Glutamate dehydrogenase 1, mitochondrial (GLUD1, P00367); Succinyl-CoA ligase [GDP-forming] subunit beta, mitochondrial (SUCLG2, Q96I99); Succinyl-CoA ligase [ADP/GDP-forming] subunit alpha, mitochondrial (SUCLG1, P53597); Isocitrate dehydrogenase [NAD] subunit alpha, mitochondrial (IDH3A, P50213); Isocitrate dehydrogenase [NADP] cytoplasmic (IDH1, O75874); Isocitrate dehydrogenase [NAD] subunit gamma, mitochondrial (IDH3G, P51553); Isocitrate dehydrogenase [NAD] subunit beta, mitochondrial (IDH3B, O43837); Fumarate hydratase, mitochondrial (FH, P07954); Probable 2-oxoglutarate dehydrogenase E1 component DHKTD1, mitochondrial (DHTKD1, Q96HY7); Pyruvate dehydrogenase E1 component subunit alpha, somatic form, mitochondrial (PDHA1, P08559); Citrate synthase, mitochondrial (CS, O75390); Dihydrolipoyllysine-residue acetyltransferase component of pyruvate dehydrogenase complex, mitochondrial (DLAT, P10515); Dihydrolipoyl dehydrogenase, mitochondrial (DLD, P09622); Succinate dehydrogenase [ubiquinone] iron-sulfur subunit, mitochondrial (SDHB, P21912)

Metabolites
2-Hydroxyglutarate; Acetyl-CoA; Adenosine diphosphate; Adenosine triphosphate; Ammonia; Ammonium; Carbon dioxide; Citric acid; Coenzyme A; Coenzyme Q10; D-2-Hydroxyglutaric acid; FAD; FADH; Fumaric acid; Guanosine diphosphate; Guanosine triphosphate; Hydrogen Ion; Hydrogen carbonate; Isocitric acid; L-2-Hydroxyglutaric acid; L-Glutamic acid; L-Glutamine; L-Malic acid; NAD; NADH; NADP; NADPH; Oxalacetic acid; Oxoglutaric acid; Phosphate; Pyruvic acid; QH2; Succinic acid; Succinyl-CoA; Water; cis-Aconitic acid

References
PMID 25406093, PMID 25825982, PMID 23812428, PMID 15314137, PMID 2227443, PMID 2748588, PMID 3034892, PMID 2323578, PMID 1702713, PMID 2376596, PMID 16554811, PMID 3174635, PMID 3191998, PMID 8406489, PMID 3693355, PMID 3278312, PMID 9809442, PMID 12549038